isoflavonoid biosynthesis II (MetaCyc pathway)

15 reactions in ModelSEED biochemistry, ordered through shared intermediates.

1. O2 + 2-Oxoglutarate + Naringenin => H2O + CO2 + Succinate + H+ + Apigenin
  flavanone,2-oxoglutarate:oxygen oxidoreductase (dehydrating), rxn01768; EC 1.14.11.22
2. NADPH + O2 + 4 H+ + Apigenin => H2O + NADP + 2-Hydroxy-2,3-dihydrogenistein
  apigenin,NADPH:oxygen oxidoreductase (isoflavanone-forming), rxn24422; EC 1.14.13.86
3. 2-Hydroxy-2,3-dihydrogenistein => H2O + H+ + Genistein
  2-hydroxy-2,3-dihydrogenistein hydro-lyase (genistein-forming), rxn04608; EC 4.2.1.105
4. S-Adenosyl-L-methionine + Genistein <=> S-Adenosyl-homocysteine + H+ + Biochanin A
  S-Adenosyl-L-methionine:isoflavone 4-O'-methyltransferase, rxn02098; EC 2.1.1.212, 2.1.1.46
5. NADPH + O2 + H+ + Biochanin A => H2O + NADP + Pratensein
  biochanin A,NADPH:oxygen oxidoreductase (3'-hydroxylating), rxn07590; EC 1.14.13.52
6. NADPH + O2 + H+ + Naringenin => H2O + NADP + 2-Hydroxy-2,3-dihydrogenistein
  RXN-1541.c, rxn23710; EC 1.14.13.-
7. S-Adenosyl-L-methionine + 2-Hydroxy-2,3-dihydrogenistein <=> S-Adenosyl-homocysteine + H+ + 2,5,7-trihydroxy-4'-methoxyisoflavanone
  RXN-5501.c, rxn24104
8. 2,5,7-trihydroxy-4'-methoxyisoflavanone => H2O + H+ + Biochanin A
  RXN-5502.c, rxn24105
9. O2 + Biochanin A + Reduced flavin <=> H2O + H+ + Pratensein + Flavin
  unnamed reaction, rxn41385; EC 1.14.14.88
10. NADPH + O2 + Naringenin => 2 H2O + NADP + Apigenin
  RXN-7650.c, rxn24347
11. O2 + Apigenin + 2 Reduced flavin <=> H2O + H+ + 2-Hydroxy-2,3-dihydrogenistein + 2 Flavin
  unnamed reaction, rxn45031
12. O2 + 2-Oxoglutarate + Naringenin => H2O + CO2 + Succinate + H+ + Apigenin
  RXN-7686.c, rxn24378; EC 1.14.11.22
13. O2 + Naringenin + Reduced flavin <=> H2O + H+ + 2-Hydroxy-2,3-dihydrogenistein + Flavin
  unnamed reaction, rxn43815; EC 1.14.14.87
14. O2 + Naringenin + Reduced flavin <=> 2 H2O + 2 H+ + Apigenin + Flavin
  unnamed reaction, rxn43950
15. S-Adenosyl-L-methionine + Genistein <=> S-Adenosyl-homocysteine + Prunetin
  S-adenosyl-L-methionine:hydroxyisoflavone 7-O-methyltransferase, rxn04609; EC 2.1.1.150

Classes: Isoflavonoid Phytoalexin Biosynthesis; Isoflavonoid Biosynthesis; Phytoalexin Biosynthesis; Flavonoid Biosynthesis; Phenylpropanoid Derivative Biosynthesis; Secondary Metabolite Biosynthesis

Contained in: superpathway of isoflavonoids (via naringenin)